Protein: PARL (presenilin associated rhomboid like)
Species: Homo sapiens
Database: PhosphoSitePlus regulatory sites
Protein type: Apoptosis; EC 3.4.21.105; Membrane protein, integral; Membrane protein, multi-pass; Mitochondrial; Protease
UniProt: Q9H300

Modified sites with a known effect (3):
- S65 phosphorylation: RKVEPRRsDPGTSGE | function: protein processing | note: involved in mitochondrial fragmentation | PMID 17116872
- T69 phosphorylation: PRRSDPGtSGEAYKR | function: protein processing | note: involved in mitochondrial fragmentation | PMID 17116872
- S70 phosphorylation: RRSDPGTsGEAYKRS | function: protein processing | note: involved in mitochondrial fragmentation | PMID 17116872
